Relations of Homo sapiens HLA-F-AS1 in Comparative Toxicogenomics Database, through Pathway Commons

HLA-F-AS1 is affected by Lactic Acid [PMID 30851411]; aflatoxin B1 [PMID 27153756]; diuron [PMID 35967413]; gold molecular entity [PMID 34973136]; triclosan [PMID 30510588]; valproic acid [PMID 28001369, 29154799]; vorinostat [PMID 27188386].